Organism: Phocaeicola vulgatus ATCC 8482
EC: 1.1.1.267
Specific function: Catalyzes the NADP-dependent rearrangement and reduction of 1-deoxy-D-xylulose-5-phosphate (DXP) to 2-C-methyl-D-erythritol 4-phosphate (MEP).
Domains: DXP_redisom_C (PF08436), DXP_reductoisom (PF02670), DXPR_C (PF13288)

## Pathways
Biosynthesis of secondary metabolites (map01110); isopentenyl diphosphate biosynthesis via DXP pathway; Terpenoid backbone biosynthesis (map00900)

## Associated metabolites
2-C-Methyl-D-erythritol

## Gene Ontology
Biological process: terpenoid biosynthetic process; isopentenyl diphosphate biosynthetic process, methylerythritol 4-phosphate pathway
Molecular function: metal ion binding; NADPH binding; 1-deoxy-D-xylulose-5-phosphate reductoisomerase activity

## References
PMID 17579514

Protein: 1-deoxy-D-xylulose 5-phosphate reductoisomerase (gene DXR, UniProt A6L0W8, HMDBP12209); also called DXP reductoisomerase, 1-deoxyxylulose-5-phosphate reductoisomerase, 2-C-methyl-D-erythritol 4-phosphate synthase